pectate disaccharide-lyase
Rhea reaction RHEA:57104

Enzyme classification: EC 4.2.2.9, pectate disaccharide-lyase
Equation: [(1->4)-alpha-D-galacturonosyl](n) = 4-(4-deoxy-alpha-D-galact-4-enuronosyl)-D-galacturonate + [(1->4)-alpha-D-galacturonosyl](n-2)
Participants:
- [(1->4)-alpha-D-galacturonosyl](n): POLYMER:14570; formula H2O(C6H7O6)n, charge (0)(-1)n; polymer of CHEBI:140523
- 4-(4-deoxy-alpha-D-galact-4-enuronosyl)-D-galacturonate [4-(4-deoxy-α-D-gluc-4-enosyluronic acid)-D-galacturonate(2−)]: CHEBI:60189; formula C12H14O12, charge -2; SMILES O=C([O-])C1=C[C@H](O)[C@@H](O)[C@@H](O[C@@H]2[C@H](O)[C@@H](O)C(O)O[C@@H]2C(=O)[O-])O1
- [(1->4)-alpha-D-galacturonosyl](n-2): POLYMER:14734; formula H2O(C6H7O6)n-2, charge (0)(-1)n-2; polymer of CHEBI:140523
Status: approved, chemically balanced.
Gene Ontology function: GO:0047489 pectate disaccharide-lyase activity
Cross-references: MetaCyc 4.2.2.9-RXN; KEGG R02361; KEGG R06240

Enzymes curated in Swiss-Prot (2 proteins, 2 organisms):
- Dickeya chrysanthemi (Pectobacterium chrysanthemi) (Erwinia chrysanthemi): pelX, Pectate disaccharide-lyase (P22751; experimental; PMID:2254266)
- Dickeya dadantii (strain 3937) (Erwinia chrysanthemi (strain 3937)): pelW, Pectate disaccharide-lyase (Q05526; by similarity)

Literature: PMID:10383957, PMID:10049400, PMID:14188174
